Reaction: Cytosine + Deoxyinosine <-> Hypoxanthine + 2'-Deoxycytidine (SABIO-RK)
MetaNetX Reaction: MNXR131624

Lactobacillus helveticus: nucleoside deoxyribosyltransferase (EC 2.4.2.6), ptd (Q8RLY5). Source: Deoxyribosyl transfer catalysis with trans-N-deoxyribosylase. Kinetic study of purine(pyrimidine) to pyrimidine(purine) trans-N-deoxyribosylase (PMID 1082813).
  - Cytosine + Deoxyinosine => Hypoxanthine + 2'-Deoxycytidine; rate law Ping Pong Bi Bi; pH 6, 40 °C; Keq 0.29, concentration(unknown compound) 0.00013 mg/ml, Ki(Deoxyinosine) 0.00038 M, concentration(Cytosine) 0 to 0.00017 M, concentration(Deoxyinosine) 0 to 0.00017 M, Km(Deoxyinosine) 0.0035 M, Vmax 0.0005667 mol s^-1 g^-1, Km(Cytosine) 7.3e-05 M